Organism: Mus musculus
Source: miRTarBase
Content: experimentally tested microRNA to target interactions; genes are those of the organism named

Repressed targets with strong evidence (1):
- Mcl1 (myeloid cell leukemia sequence 1): qRT-PCR, Western blot, YFP fluorescent-labelled reporter assay; PMID 26750440

microRNA: mmu-miR-29a-5p
